protein disulfide isomerase II (reduced) (cpd15449) in ModelSEED biochemistry

formula X, charge 0, mass 1.0

BiGG dsbcrd

Formed in:
- 2 GSH + protein disulfide isomerase II (oxidized) <=> 2 H+ + Oxidized glutathione + protein disulfide isomerase II (reduced) (rxn08368)
- protein disulfide isomerase II (oxidized) [inside] + fused thiol:disulfide interchange protein (reduced) [outside] <=> protein disulfide isomerase II (reduced) [inside] + fused thiol:disulfide interchange protein (oxidized) [outside] (rxn09292)